Metabolic reprogramming mechanisms of Treg and Th17 Cells in AITDs
Metabolic reprogramming of Th17/Treg imbalance in autoimmune thyroid diseases. Mengli Zhou, et al. Cell Commun Signal. 2026;24(NA). PMC13267657, F2

Metabolic reprogramming mechanisms of Treg and Th17 Cells in AITDs. Upstream triggers (top panel), including iodine excess, altered amino acid availability and genetic/environmental factors, converge to initiate thyroid autoimmunity. Following these triggers, disease-specific intracellular metabolic reprogramming bifurcates into distinct tissue pathways. In Hashimoto’s thyroiditis (HT, left panel), activation of the PI3K–Akt–mTOR–HIF-1α axis drives robust glycolytic and lipid reprogramming (evidenced by elevated GLUT1, HK2, PKM2, ACC1, and CPT1A), accompanied by NOX4-mediated reactive oxygen species (ROS) production. Conversely, in Graves’ disease and orbitopathy (GD/GO, right panel), WTAP-mediated m6A modification drives a PDK2–IL-11 glycolytic axis, leading to pathological lactate accumulation, while TSHR/IGF-1R signaling amplifies orbital fibroblast activation.These distinct metabolic routes converge centrally to induce pathogenic Th17 expansion and Treg destabilization within hypoxic, ROS-, and lactate-enriched niches, amplifying a cascade of pro-inflammatory cytokines (e.g., IFN-γ, IL-6, IL-17, IL-11). Downstream tissue-specific consequences are depicted in the lower panels. In HT (bottom left), follicular loss and fibrosis disrupt the Keap1/Nrf2 antioxidant pathway, leading to mitochondrial damage, ROS accumulation, and the release of pro-inflammatory mediators (e.g., IL-6, IL-8, MCP-1), along with elevated TPOAb production. Dysregulation of CPT1, 15-LOX, CD36, PLA2, and TNF-α further reflects impaired lipid resolution and chronic inflammation within the thyroid parenchyma. In GD/GO (bottom right), HLA-II-driven TRAb production fuels hyperthyroidism, while activated orbital fibroblasts orchestrate hyaluronan accumulation and adipogenic expansion. Crucially, sustained oxidative stress, lactate accumulation, and cytokine release form a self-reinforcing metabolic-inflammatory cycle, progressively locking the target tissues into a state of chronic immune disequilibrium that resists immunological restoration

Automatic matches of the figure's words to Homo sapiens gene names (unchecked): HT, NLRP3, FASN, CPT1A, FAS, NOX4, HK2, LDHA, ROS1, CD4, IL11, IFNG, KEAP1, CD36
